Automatic matches of the figure's words to Homo sapiens gene names (unchecked): IGF1, BID, BAD, BIK, HRK, BMF, BCL2, IGF1R

Caption: The effects of IGF-1 on mitochondria-mediated apoptosis: Cellular stress leads to permeability transition pore (PTP) opening, reduction in OXPHOS function, membrane potential, and ATP production, while ROS production is increased, altogether leading to cyt c release. Cytosolic Cyt c activates the apoptosome, leading to cell death. IGF-1R-mediated inhibition of apoptosis occurs via activation of two major signaling pathways that trigger phosphorylation cascade of cytosolic and nuclear proteins regulating transcription and activation of proteins involved in protection from apoptosis. The AKT pathway leads to phosphorylation of Forkhead box transcription factors of the class O (FOXO) proteins and subsequent inhibition of their transcriptional activity. The MAPK pathway, stimulated by IGF-1 binding, activates the Bcl antiapoptotic family of proteins.
Paper: Effects of GH/IGF on the Aging Mitochondria. Sher Bahadur Poudel, et al. Cells. 2020 Jun;9(6):1384. PMC7349719, F6
Pathway figure: GH/IGF on the Aging Mitochondria
